KCND3: innate immunity interactions
Curated in InnateDB. Organism: Homo sapiens.

DPP10 interacts with KCND3 (physical association). affinity chromatography technology, PMID 22387313; anti bait coimmunoprecipitation, epithelial cell, ovary cell line, PMID 22387313; coimmunoprecipitation, epithelial cell, embryonic kidney cell line, PMID 15911355
DPP4 interacts with KCND3 (physical association). coimmunoprecipitation, epithelial cell, embryonic kidney cell line, PMID 15911355
DPP6 interacts with KCND3 (physical association). coimmunoprecipitation, epithelial cell, embryonic kidney cell line, PMID 15911355